Target: dipeptidyl peptidase 8
Class: enzyme
Family: S9: Prolyl oligopeptidase
Genes: human DPP8; mouse Dpp8; rat Dpp8

Ligands:
1. Approved drug: teneligliptin (inhibitor, inhibition; pIC50 6.6; human; PMID 22959556)
2. Approved drug: vildagliptin (inhibitor, inhibition; pIC50 5.7; human; PMID 35760756)
3. 1G244 (inhibitor, inhibition, selective; pIC50 7.8; human; PMID 19439267)
4. ICeD-2 (inhibitor, inhibition; pIC50 7.6; human; PMID 36044633)
5. compound 18 [PMID: 15664838] (inhibitor, inhibition; pIC50 7.9; human; PMID 15664838)
6. compound 24dd [PMID: 20684603] (inhibitor, inhibition; pKi 6.6; human; PMID 20684603)
7. compound 42 [PMID: 37721854] (inhibitor, inhibition; pIC50 6.2; human; PMID 37721854)
8. compound 9 [PMID: 20718420] (inhibitor, inhibition; pIC50 5.4; human; PMID 20718420)
9. talabostat (inhibitor, inhibition; pKi 8.8; human; PMID 18783201)
10. tominostat (inhibitor, inhibition; pIC50 7.5; human; PMID 21711053)